Dichlorvos
Felis catus, Comparative Toxicogenomics Database, MeSH D004006

Dichlorvos results in decreased activity of protein:
- ACHE (PMID 8351788)
- BCHE (PMID 4631366)
